Organism: Pseudomonas putida KT2440
Source: RegPrecise 3
Regulator type: RNA regulatory element
Size: 1 genes in 1 operons
Method: comparative genomics reconstruction; positions are relative to the first gene's start codon

Regulated operons:
Operon ykkC1
  Element: ACGGTGAGGACGACC... at -78 (score 38.4)
  ykkC1 (PP1701): Quaternary ammonium compound-resistance protein sugE

Regulon: mini-ykkC regulon
Biological process: Multidrug resistance
Regulator family: RF01068
Regulog: mini-ykkC - Pseudomonadaceae
